Biotransformation rule bt0320: substituted Cyclohexanone -> substituted Cyclohexenone (EAWAG-BBD)

Aerobic Likelihood: Unlikely
EAWAG-BBD Reaction(s):
- (-)-(2S,5R)-Menthone (CC(C)[C@@H]1CC[C@@H](C)CC1=O) + NAD+ => (5R)-Menth-2-enone (CC(C)C1=CC[C@@H](C)CC1=O) + NADH + H+; catalysed by menthone dehydrogenase (EC 1.3.1.-); reference: Hylemon PB, Harder J. FEMS Microbiol Rev (1998) 22(5): 475-88.
Enzymes whose known reactions match this rule in silico (enviLink): menthone dehydrogenase (EC 1.3.1.-).